# POM121C
Organism: Homo sapiens
Identifier: A8CG34
Protein name: Nuclear envelope pore membrane protein POM 121C

Regulation collected from pathway and interaction resources:
- FOXP3 (Forkhead box protein P3) regulates transcription of POM121C [HTRIdb; PMID 20554955]

Intercellular roles and location: intracellular, transmembrane